Relations of Homo sapiens lipoylprotein in Recon X, through Pathway Commons
The pairs below are inferred automatically from reactions and complexes. Any citations are for those, not for the pair itself.

lipoylprotein is produced from S(8)-aminomethyldihydrolipoylprotein [PMID 15355973]; dihydrolipoylprotein [PMID 15355973].
lipoylprotein is used to produce S(8)-aminomethyldihydrolipoylprotein [PMID 15355973]; dihydrolipoylprotein [PMID 15355973].
lipoylprotein reacts with glycine [PMID 15355973].